# Atrial natriuretic peptide
KEGG compound C16003
Also called: Atrial natruiretic factor; ANP

[Properties]
- Sequence: Ser Leu Arg Arg Ser Ser Cys Phe Gly Gly Arg Met Asp Arg Ile Gly Ala Gln Ser Gly Leu Gly Cys Asn Ser Phe Arg Tyr (Disulfide bridge: 7-23)
- Type: Peptide
- Organism: Homo sapiens

[Classification]
- Compounds with biological roles > Hormones and transmitters > Peptide hormones > Atrial natriuretic peptide
- Bioactive peptides > Cardiovascular peptides > Natriuretic peptide

[Cross-references]
- CAS: 85637-73-6
- PubChem: 47205314
- ChEBI: 80233
- J-GLOBAL: J265.257I
